MNXR121356: levansucrase

Reaction: sucrose (MNXM1104180) + 1(F)-beta-D-fructosylsucrose (MNXM6568) = D-glucose (MNXM1364061) + 1,6-kestotetraose (MNXM13857)
Mass and charge balanced.
Compounds:
- sucrose (MNXM1104180; chebi:17992), C12H22O11, charge 0, SMILES OC[C@H]1O[C@@](CO)(O[C@H]2O[C@H](CO)[C@@H](O)[C@H](O)[C@H]2O)[C@@H](O)[C@@H]1O
- 1(F)-beta-D-fructosylsucrose (MNXM6568; chebi:16885), C18H32O16, charge 0, SMILES OC[C@H]1O[C@@](CO)(OC[C@@]2(O[C@H]3O[C@H](CO)[C@@H](O)[C@H](O)[C@H]3O)O[C@H](CO)[C@@H](O)[C@@H]2O)[C@@H](O)[C@@H]1O
- D-glucose (MNXM1364061; chebi:4167), C6H12O6, charge 0, SMILES OC[C@H]1OC(O)[C@H](O)[C@@H](O)[C@@H]1O
- 1,6-kestotetraose (MNXM13857; chebi:64835), C24H42O21, charge 0, SMILES OC[C@H]1O[C@@](CO)(OC[C@H]2O[C@@](CO[C@]3(CO)O[C@H](CO)[C@@H](O)[C@@H]3O)(O[C@H]3O[C@H](CO)[C@@H](O)[C@H](O)[C@H]3O)[C@@H](O)[C@@H]2O)[C@@H](O)[C@@H]1O
EC numbers: 2.4.1.10 (levansucrase)

The same reaction in each source database:
- MetaCyc RXN-1804: 1-kestotriose + sucrose => 1,6-kestotetraose + D-glucopyranose
- ModelSEED rxn47450: Sucrose + 1F-beta-D-Fructosylsucrose = D-Glucose + 1,6-kestotetraose
